Mafenide acetate (JAN/USP)
KEGG drug D01166
Also called: Sulfamylon (TN)

[Properties]
* Formula: C7H10N2O2S. C2H4O2
* Exact mass: 246.0674
* Mol weight: 246.29

[Efficacy]
* Antibacterial (topical)

[Class]
* Antibacterial
* DG01787  Sulfonamide antibacterial

[Classification]
* Anatomical Therapeutic Chemical (ATC) classification > D DERMATOLOGICALS > D06 ANTIBIOTICS AND CHEMOTHERAPEUTICS FOR DERMATOLOGICAL USE > D06B CHEMOTHERAPEUTICS FOR TOPICAL USE > D06BA Sulfonamides > D06BA03 Mafenide
* USP drug classification > Dermatological Agents > Topical Anti-infectives > Antibacterials, Dermatological > Mafenide
* Drug groups > Antibacterial > DG01787  Sulfonamide antibacterial > DG00404  Mafenide
* Antimicrobials > Antibacterials > Folic acid biosynthesis inhibitor > Other sulfonamide
* Pharmacogenomic biomarkers [br08341.html] > Polymorphisms and mutations affecting drug response

[Comment]
* Sulfonamide
* ATC code: D06BA03
* Chemical structure group: DG00404
* Product (DG00404): D01166<US>

[Cross-references]
* CAS: 13009-99-9
* PubChem: 7848229
* LigandBox: D01166
* NIKKAJI: J320.977F
